Lipopolysaccharide biosynthesis in Phocaeicola vulgatus (strain ATCC 8482 / DSM 1447 / JCM 5826 / CCUG 4940 / NBRC 14291 / NCTC 11154) (Bacteroides vulgatus)

Class: Bacterial outer membrane biogenesis

Member: 3-deoxy-manno-octulosonate cytidylyltransferase, gene kdsB (BVU_3328), UniProt A6L5J0, EC 2.7.7.38
  3-deoxy-alpha-D-manno-oct-2-ulosonate + CTP = CMP-3-deoxy-beta-D-manno-octulosonate + diphosphate [RHEA:23448]
  Location: Cytoplasm
  Function: Activates KDO (a required 8-carbon sugar) for incorporation into bacterial lipopolysaccharide in Gram-negative bacteria.
  Evidence for the pathway: by sequence model
